Pathway figure: Schematic model showing the tumor-progression-promoting interaction between CRC cells and TAMs
Paper: Lactate-Induced CCL8 in Tumor-Associated Macrophages Accelerates the Progression of Colorectal Cancer through the CCL8/CCR5/mTORC1 Axis. Hui Zhou, et al. Cancers (Basel). 2023 Dec;15(24). PMC10741879, F7
Automatic matches of the figure's words to Homo sapiens gene names (unchecked): CCL8, CCL7, CCL2, MTOR, LDHA, LAMP2

Caption: Schematic model showing the tumor-progression-promoting interaction between CRC cells and TAMs. Tumor-associated macrophages (TAMs) are more likely to adopt an M2-type polarization in response to the high lactate level in the tumor microenvironment. This leads to an increase in the secretion of CCL8 by polarized TAMs, which binds to the CCR5 receptor on tumor cells and promotes their proliferation and metastasis via the mTOR/70S6K/4EBP1 signaling pathway
